Regulator: EIF4E2
Type: protein
Organism: Homo sapiens
Identifier: O60573
Protein name: Eukaryotic translation initiation factor 4E type 2

Targets:
1. EIF4E2 is a component of EIF4E2/GIGYF1 complex (complex). PMID 30917308
2. EIF4E2 is a component of EIF4E2/GIGYF2 complex (complex). PMID 22751931